decan-1-ol + hexadecanoyl-CoA = decyl hexadecanoate + CoA
Rhea reaction RHEA:44096

Left side:
- decan-1-ol: CHEBI:28903; formula C10H22O, charge 0; SMILES CCCCCCCCCCO
- hexadecanoyl-CoA [palmitoyl-CoA(4−)]: CHEBI:57379; formula C37H62N7O17P3S, charge -4; SMILES CCCCCCCCCCCCCCCC(=O)SCCNC(=O)CCNC(=O)[C@H](O)C(C)(C)COP(=O)([O-])OP(=O)([O-])OC[C@H]1O[C@@H](n2cnc3c(N)ncnc32)[C@H](O)[C@@H]1OP(=O)([O-])[O-]
Right side:
- decyl hexadecanoate [decyl palmitate]: CHEBI:84063; formula C26H52O2, charge 0; SMILES CCCCCCCCCCCCCCCC(=O)OCCCCCCCCCC
- CoA [coenzyme A(4−)]: CHEBI:57287; formula C21H32N7O16P3S, charge -4; SMILES CC(C)(COP(=O)([O-])OP(=O)([O-])OC[C@H]1O[C@@H](n2cnc3c(N)ncnc32)[C@H](O)[C@@H]1OP(=O)([O-])[O-])[C@@H](O)C(=O)NCCC(=O)NCCS
Reaction SMILES (left to right): CCCCCCCCCCO.CCCCCCCCCCCCCCCC(=O)SCCNC(=O)CCNC(=O)[C@H](O)C(C)(C)COP(=O)([O-])OP(=O)([O-])OC[C@H]1O[C@@H](N2C=NC3=C2N=CN=C3N)[C@H](O)[C@@H]1OP(=O)([O-])[O-]>>CCCCCCCCCCCCCCCC(=O)OCCCCCCCCCC.CC(C)(COP(=O)([O-])OP(=O)([O-])OC[C@H]1O[C@@H](N2C=NC3=C2N=CN=C3N)[C@H](O)[C@@H]1OP(=O)([O-])[O-])[C@@H](O)C(=O)NCCC(=O)NCCS
Status: approved, chemically balanced.
Specific form of: a medium-chain primary fatty alcohol + a fatty acyl-CoA = a medium-chain alcohol wax ester + CoA (RHEA:85935)

Enzymes curated in Swiss-Prot (3 proteins, 3 organisms):
- Acinetobacter baylyi (strain ATCC 33305 / BD413 / ADP1): atfA, O-acyltransferase WSD (Q8GGG1; experimental; PMID:15687201)
- Mycobacterium tuberculosis (strain ATCC 25618 / H37Rv): papA5, Phthiocerol/phthiodiolone dimycocerosyl transferase (P9WIN5; physiological direction left-to-right; experimental; PMID:15070765)
- Petunia hybrida (Petunia): WS1, Medium-chain-alcohol O-fatty-acyltransferase (A3QME3; physiological direction left-to-right; experimental; PMID:17323080)

Literature: PMID:17323080, PMID:15070765
